Possible Homo sapiens genes, matched automatically to the figure's text: METTL2B, GZMM, GPT, SLC5A8, BCR, IGKV3D-20, NT5E, NDUFB3, TNFAIP1, APOBEC3G

Caption: Summary of genes regulated by MetJ in the various metabolic pathways. The extent of regulation for each gene in the MetJ regulon is mapped onto a compressed pathway of methionine metabolism. Genes are annotated for their presence in an order, as well as the percent of those genes that have metboxes. Symbiotic bacteria have been excluded from "Ent" (Enterobacteriales), but are included in "All". Key is in upper-right; other features are the same as in Figure 1.
Paper: The MetJ regulon in gammaproteobacteria determined by comparative genomics methods. Anne M Augustus, et al. BMC Genomics. 2011;12:558-558. PMC3228920, F3
Pathway figure: Summary of genes regulated by MetJ in the various metabolic pathways
